MNXR96245: Binding of betaglucans with taurocholate in the intestinal lumen, reducing serum cholsterol levels.

Reaction: taurocholate (MNXM1104296) + Beta-glucans (MNXM163321) = Beta glucan-taurocholic acid complex (MNXM164590)
Not balanced or not checked.
Compounds:
- taurocholate (MNXM1104296; chebi:36257), C26H44NO7S, charge -1, SMILES C[C@H](CCC(=O)NCCS(=O)(=O)[O-])[C@H]1CC[C@H]2[C@@H]3[C@H](O)C[C@@H]4C[C@H](O)CC[C@]4(C)[C@H]3C[C@H](O)[C@]12C
- Beta-glucans (MNXM163321; biggM:bglc)
- Beta glucan-taurocholic acid complex (MNXM164590; biggM:gltcho)

The same reaction in each source database:
- BiGG BGLUTCHLe (Binding of betaglucans with taurocholate in the intestinal lumen, reducing serum cholsterol levels.): Beta glucan-taurocholic acid complex = Taurocholic acid C26H45NO7S + Beta-glucans
